One subsystem of hanpo-GEM, a genome-scale metabolic model of Ogataea polymorpha: 9 reactions and 8 genes.

reaction | equation | compartment | EC | gene rule | PMID
alpha-glucosidase | H2O + maltose -> 2 D-glucose | cytoplasm | 3.2.1.10, 3.2.1.20 | Hanpo2_15360 | -
hexokinase (D-glucose:ATP) | ATP + D-glucose -> ADP + D-glucose 6-phosphate + H+ | cytoplasm | 2.7.1.1, 2.7.1.2 | Hanpo2_51058 or Hanpo2_99403 | 6394965
phosphoglucomutase | D-glucose 6-phosphate <-> D-glucose 1-phosphate | cytoplasm | 5.4.2.2 | Hanpo2_102034 | 18042468, 8119301
UTP-glucose-1-phosphate uridylyltransferase | D-glucose 1-phosphate + H+ + UTP <-> diphosphate + UDP-D-glucose | cytoplasm | 2.7.7.9 | Hanpo2_17354 | 7588797
hexokinase (D-fructose:ATP) | ATP + D-fructose -> ADP + D-fructose 6-phosphate + H+ | cytoplasm | 2.7.1.1 | Hanpo2_51058 or Hanpo2_99403 | -
phosphofructokinase | ATP + D-fructose 6-phosphate -> ADP + D-fructose 1,6-bisphosphate + H+ | cytoplasm | 2.7.1.11 | (Hanpo2_15722 or Hanpo2_16992) or ((Hanpo2_15722 or Hanpo2_16992) and (Hanpo2_15722 or Hanpo2_16992)) | 3007939
hexokinase (D-mannose:ATP) | ATP + D-mannose -> ADP + D-mannose 6-phosphate + H+ | cytoplasm | 2.7.1.1 | Hanpo2_51058 or Hanpo2_99403 | -
phosphofructokinase (s7p) | ATP + sedoheptulose 7-phosphate -> ADP + H+ + sedoheptulose 1,7-bisphosphate | cytoplasm | 2.7.1.11 | (Hanpo2_15722 or Hanpo2_16992) or ((Hanpo2_15722 or Hanpo2_16992) and (Hanpo2_15722 or Hanpo2_16992)) | -
phosphopentomutase | alpha-D-ribose 1-phosphate(2-) <-> ribose-5-phosphate | cytoplasm | 5.4.2.2, 5.4.2.7 | Hanpo2_102034 or Hanpo2_75847 | -

Genes: Hanpo2_15360, Hanpo2_51058, Hanpo2_99403, Hanpo2_15722, Hanpo2_16992, Hanpo2_102034, Hanpo2_75847, Hanpo2_17354

Subsystem: Galactose metabolism